Organism: Homo sapiens

Complexes listed under this subunit:
- 6-phosphofructokinase, M4 homotetramer: [this subunit] [ComplexPortal; PMID 14755292, 24817713, 11949936; PDB:4OMT]

Subunit: PFKM